PMCH: pathway-derived functional interactions
Reactome functional interaction network. Organism: Homo sapiens.

- PMCH is acted on by [catalysis, shared input] CYSLTR1, CYSLTR2.
- PMCH is functionally linked, without direction, to [same complex, shared input] GNA11, GNA14, GNA15, GNAI1, GNAI2, GNAI3, GNAQ, GNAT3, GNB1, GNG2, MCHR1, MCHR2.
- PMCH is inhibited by (-) [inhibition] GPSM1, GPSM3.